LRRFIP1: pathway-derived functional interactions
Reactome functional interaction network. Organism: Homo sapiens.

- LRRFIP1 is functionally linked, without direction, to [same complex, shared input] CTNNB1.